An enzyme

Reaction:
UDP-alpha-D-glucose + an anthocyanidin 3-O-beta-D-sambubioside = UDP + an anthocyanidin 5-O-beta-D-glucoside 3-O-beta-D-sambubioside

Reactions in KEGG:
UDP-glucose + Anthocyanidin 3-O-beta-D-sambubioside <=> UDP + Anthocyanidin 5-O-beta-D-glucoside 3-O-beta-D-sambubioside (R10265)
Pelargonidin 3-O-beta-D-sambubioside + UDP-glucose <=> Pelargonidin 5-O-beta-D-glucoside 3-O-beta-D-sambubioside + UDP (R10293)
Cyanidin 3-O-beta-D-sambubioside + UDP-glucose <=> Cyanidin 5-O-beta-D-glucoside 3-O-beta-D-sambubioside + UDP (R10294)
Delphinidin 3-O-beta-D-sambubioside + UDP-glucose <=> Delphinidin 5-O-beta-D-glucoside 3-O-beta-D-sambubioside + UDP (R10295)

Substrates:
UDP-alpha-D-glucose; anthocyanidin 3-O-beta-D-sambubioside

Products:
UDP; anthocyanidin 5-O-beta-D-glucoside 3-O-beta-D-sambubioside

Pathways:
Anthocyanin biosynthesis (map00942)

The enzyme described above: anthocyanin 3-O-sambubioside 5-O-glucosyltransferase
EC 2.4.1.295
Class: Transferases > Glycosyltransferases > Hexosyltransferases
Systematic name: UDP-alpha-D-glucose:anthocyanidin-3-O-beta-D-sambubioside 5-O-glucosyltransferase

Comment:
Isolated from the plant Matthiola incana (stock). No activity with anthocyanidin 3-O-glucosides.

History:
EC 2.4.1.295 created 2013

References:
Teusch M et al. Genetic control of UDP-glucose: anthocyanin 5-O-glucosyltransferase from flowers  of Matthiola incana R.Br. Planta 168:586-91 (1986) PMID:24232337
